RHEA:28202: ferredoxin:protochlorophyllide reductase (ATP-dependent) (part 1 of 2)

Enzyme classification: EC 1.3.7.7, ferredoxin:protochlorophyllide reductase (ATP-dependent)
Equation: chlorophyllide a + oxidized 2[4Fe-4S]-[ferredoxin] + 2 ADP + 2 phosphate = protochlorophyllide a + reduced 2[4Fe-4S]-[ferredoxin] + 2 ATP + 2 H2O
Left side:
- chlorophyllide a [chlorophyllide a(2−)]: CHEBI:83348; formula C35H32MgN4O5, charge -2; SMILES C=Cc1c(C)c2n3c1=CC1=[N+]4C(=Cc5c(C)c6c7n5[Mg-2]34[N+]3=C(C=2)[C@@H](C)[C@H](CCC(=O)[O-])C3=C7[C-](C(=O)OC)C6=O)C(CC)=C1C
- oxidized 2[4Fe-4S]-[ferredoxin]: GENERIC:10004; reactive part [4Fe-4S](2+) cluster (CHEBI:33722, position 1); reactive part [4Fe-4S](2+) cluster (CHEBI:33722, position 2)
- 2 x ADP [ADP(3−)]: CHEBI:456216; formula C10H12N5O10P2, charge -3; SMILES Nc1ncnc2c1ncn2[C@@H]1O[C@H](COP(=O)([O-])OP(=O)([O-])[O-])[C@@H](O)[C@H]1O
- 2 x phosphate [hydrogenphosphate]: CHEBI:43474; formula HO4P, charge -2; SMILES O=P([O-])([O-])O
Right side:
- protochlorophyllide a [protochlorophyllide(2−)]: CHEBI:83350; formula C35H30MgN4O5, charge -2; SMILES C=Cc1c(C)c2n3c1=CC1=[N+]4C(=Cc5c(C)c6c7n5[Mg-2]34[N+]3=C(C=2)C(C)=C(CCC(=O)[O-])C3=C7[C-](C(=O)OC)C6=O)C(CC)=C1C
- reduced 2[4Fe-4S]-[ferredoxin]: GENERIC:10002; reactive part [4Fe-4S](1+) cluster (CHEBI:33723, position 1); reactive part [4Fe-4S](1+) cluster (CHEBI:33723, position 2)
- 2 x ATP [ATP(4−)]: CHEBI:30616; formula C10H12N5O13P3, charge -4; SMILES Nc1ncnc2c1ncn2[C@@H]1O[C@H](COP(=O)([O-])OP(=O)([O-])OP(=O)([O-])[O-])[C@@H](O)[C@H]1O
- 2 x H2O [water]: CHEBI:15377; formula H2O, charge 0; SMILES O
Reaction SMILES (left to right): C=CC1=C(C)/C2=C/C3=[N+]4C(=C5C6=C(C(=O)[C-]5C(=O)OC)/C(C)=C5/C=C7/C(CC)=C(C)C8=[N+]7[Mg-2]4(N65)N2/C1=C\8)[C@@H](CCC(=O)[O-])[C@@H]3C.[SH]12[Fe]3[SH]4[Fe]1[SH]1[Fe+]2[SH]3[Fe+]41.[SH]12[Fe]3[SH]4[Fe]1[SH]1[Fe+]2[SH]3[Fe+]41.NC1=NC=NC2=C1N=CN2[C@@H]1O[C@H](COP(=O)([O-])OP(=O)([O-])[O-])[C@@H](O)[C@H]1O.NC1=NC=NC2=C1N=CN2[C@@H]1O[C@H](COP(=O)([O-])OP(=O)([O-])[O-])[C@@H](O)[C@H]1O.O=P([O-])([O-])O.O=P([O-])([O-])O>>C=CC1=C(C)/C2=C/C3=[N+]4C(=C5C6=C(C(=O)[C-]5C(=O)OC)/C(C)=C5/C=C7/C(CC)=C(C)C8=[N+]7[Mg-2]4(N65)N2/C1=C\8)C(CCC(=O)[O-])=C3C.[SH]12[Fe]3[SH]4[Fe]1[SH]1[Fe]2[SH]3[Fe+]41.[SH]12[Fe]3[SH]4[Fe]1[SH]1[Fe]2[SH]3[Fe+]41.NC1=NC=NC2=C1N=CN2[C@@H]1O[C@H](COP(=O)([O-])OP(=O)([O-])OP(=O)([O-])[O-])[C@@H](O)[C@H]1O.NC1=NC=NC2=C1N=CN2[C@@H]1O[C@H](COP(=O)([O-])OP(=O)([O-])OP(=O)([O-])[O-])[C@@H](O)[C@H]1O.[H]O[H].[H]O[H]
Status: approved, chemically balanced.
Cross-references: MetaCyc RXN-11902; KEGG R06282

Enzymes curated in Swiss-Prot (327 proteins, 139 organisms):
- Rhodobacter capsulatus (strain ATCC BAA-309 / NBRC 16581 / SB1003): bchL, Light-independent protochlorophyllide reductase iron-sulfur ATP-binding protein (D5ANS3; experimental; PMID:10811655, PMID:15953479); bchB, Light-independent protochlorophyllide reductase subunit B (P26163; experimental; PMID:18358835); bchN, Light-independent protochlorophyllide reductase subunit N (P26164; experimental; PMID:18358835)
- Acaryochloris marina (strain MBIC 11017): chlN, Light-independent protochlorophyllide reductase subunit N (B0C7T1; by sequence model); chlL, Light-independent protochlorophyllide reductase iron-sulfur ATP-binding protein (B0C7T2; by sequence model); chlB, Light-independent protochlorophyllide reductase subunit B (B0C929; by sequence model)
- Acidiphilium rubrum: bchN, Light-independent protochlorophyllide reductase subunit N (Q9WXB4; by sequence model); bchB, Light-independent protochlorophyllide reductase subunit B (Q9WXB5; by sequence model); bchL, Light-independent protochlorophyllide reductase iron-sulfur ATP-binding protein (Q9WXB7)
- Adiantum capillus-veneris (Maidenhair fern): chlL, Light-independent protochlorophyllide reductase iron-sulfur ATP-binding protein (Q85FG5; by sequence model); chlN, Light-independent protochlorophyllide reductase subunit N (Q85FG6; by sequence model); chlB, Light-independent protochlorophyllide reductase subunit B (Q85FN8; by sequence model)
- Angiopteris evecta (Mule's foot fern) (Polypodium evectum): chlB, Light-independent protochlorophyllide reductase subunit B (A2T312; by sequence model); chlN, Light-independent protochlorophyllide reductase subunit N (A2T391; by sequence model); chlL, Light-independent protochlorophyllide reductase iron-sulfur ATP-binding protein (A2T392; by sequence model)
- Anthoceros angustus (Hornwort) (Anthoceros formosae): chlN, Light-independent protochlorophyllide reductase subunit N (Q85A72; by sequence model); chlL, Light-independent protochlorophyllide reductase iron-sulfur ATP-binding protein (Q85A82; by sequence model); chlB, Light-independent protochlorophyllide reductase subunit B (Q85AC2; by sequence model)
- Araucaria heterophylla (Norfolk Island pine): chlB, Light-independent protochlorophyllide reductase subunit B (P37843)
- Auxenochlorella protothecoides (Green microalga) (Chlorella protothecoides): chlB, Light-independent protochlorophyllide reductase subunit B (Q6VQA8; by sequence model); chlL, Light-independent protochlorophyllide reductase iron-sulfur ATP-binding protein (Q6VQA9; by sequence model); chlN, Light-independent protochlorophyllide reductase subunit N (Q7YKW4; by sequence model)
- Bazzania trilobata (Greater whipwort) (Jungermannia trilobata): chlB, Light-independent protochlorophyllide reductase subunit B (P37844)
- Bradyrhizobium sp. (strain BTAi1 / ATCC BAA-1182): bchL, Light-independent protochlorophyllide reductase iron-sulfur ATP-binding protein (A5EQ80; by sequence model); bchB, Light-independent protochlorophyllide reductase subunit B (A5EQ82; by sequence model); bchN, Light-independent protochlorophyllide reductase subunit N (A5EQ83; by sequence model)
- Bradyrhizobium sp. (strain ORS 278): bchN, Light-independent protochlorophyllide reductase subunit N (A4YNP1; by sequence model); bchB, Light-independent protochlorophyllide reductase subunit B (A4YNP2; by sequence model); bchL, Light-independent protochlorophyllide reductase iron-sulfur ATP-binding protein (A4YNP4; by sequence model)
- Cereibacter sphaeroides (strain ATCC 17023 / DSM 158 / JCM 6121 / CCUG 31486 / LMG 2827 / NBRC 12203 / NCIMB 8253 / ATH 2.4.1.) (Rhodobacter sphaeroides): bchN, Light-independent protochlorophyllide reductase subunit N (Q9RFD4; by sequence model); bchL, Light-independent protochlorophyllide reductase iron-sulfur ATP-binding protein (Q9RFD6; by sequence model); bchB, Light-independent protochlorophyllide reductase subunit B (Q9Z5D9; by sequence model)
- Cereibacter sphaeroides (strain ATCC 17025 / ATH 2.4.3) (Rhodobacter sphaeroides): bchL, Light-independent protochlorophyllide reductase iron-sulfur ATP-binding protein (A4WR94; by sequence model); bchB, Light-independent protochlorophyllide reductase subunit B (A4WR96; by sequence model); bchN, Light-independent protochlorophyllide reductase subunit N (A4WR97; by sequence model)
- Cereibacter sphaeroides (strain ATCC 17029 / ATH 2.4.9) (Rhodobacter sphaeroides): bchN, Light-independent protochlorophyllide reductase subunit N (A3PL16; by sequence model); bchB, Light-independent protochlorophyllide reductase subunit B (A3PL17; by sequence model); bchL, Light-independent protochlorophyllide reductase iron-sulfur ATP-binding protein (A3PL19; by sequence model)
- Cereibacter sphaeroides (strain KD131 / KCTC 12085) (Rhodobacter sphaeroides): bchN, Light-independent protochlorophyllide reductase subunit N (B9KK24; by sequence model); bchB, Light-independent protochlorophyllide reductase subunit B (B9KK25; by sequence model); bchL, Light-independent protochlorophyllide reductase iron-sulfur ATP-binding protein (B9KK27; by sequence model)
- Chaetosphaeridium globosum (Charophycean green alga) (Herposteiron globosum): chlL-A, Light-independent protochlorophyllide reductase iron-sulfur ATP-binding protein (Q8LU58; by sequence model); chlN-1, Light-independent protochlorophyllide reductase subunit N (Q8LW53; by sequence model); chlB, Light-independent protochlorophyllide reductase subunit B (Q8MA01; by sequence model)
- Chara vulgaris (Common stonewort): chlL, Light-independent protochlorophyllide reductase iron-sulfur ATP-binding protein (Q1ACE0; by sequence model); chlN, Light-independent protochlorophyllide reductase subunit N (Q1ACE1; by sequence model); chlB, Light-independent protochlorophyllide reductase subunit B (Q1ACL5; by sequence model)
- Chlamydomonas applanata (Chlamydomonas humicola): chlB, Light-independent protochlorophyllide reductase subunit B (P37823)
- Chlamydomonas moewusii (Chlamydomonas eugametos): chlB, Light-independent protochlorophyllide reductase subunit B (P17652; by sequence model)
- Chlamydomonas pitschmannii: chlB, Light-independent protochlorophyllide reductase subunit B (P37824)
- Chlamydomonas reinhardtii (Chlamydomonas smithii): chlN, Light-independent protochlorophyllide reductase subunit N (P29683; by sequence model); chlB, Light-independent protochlorophyllide reductase subunit B (P36437; by sequence model); chlL, Light-independent protochlorophyllide reductase iron-sulfur ATP-binding protein (Q00469; by sequence model)
- Chlorella vulgaris (Green alga): chlL, Light-independent protochlorophyllide reductase iron-sulfur ATP-binding protein (P56291; by sequence model); chlB, Light-independent protochlorophyllide reductase subunit B (P56302; by sequence model); chlN, Light-independent protochlorophyllide reductase subunit N (P56303; by sequence model)
- Chlorobaculum parvum (strain DSM 263 / NCIMB 8327) (Chlorobium vibrioforme subsp. thiosulfatophilum): bchB, Light-independent protochlorophyllide reductase subunit B (B3QQZ3; by sequence model); bchL, Light-independent protochlorophyllide reductase iron-sulfur ATP-binding protein (B3QQZ4; by sequence model)
- Chlorobaculum tepidum (strain ATCC 49652 / DSM 12025 / NBRC 103806 / TLS) (Chlorobium tepidum): bchL, Light-independent protochlorophyllide reductase iron-sulfur ATP-binding protein (Q9F714; by sequence model); bchB, Light-independent protochlorophyllide reductase subunit B (Q9F715; by sequence model); bchN, Light-independent protochlorophyllide reductase subunit N (Q9F716; by sequence model)
- Chlorobium chlorochromatii (strain CaD3): bchN, Light-independent protochlorophyllide reductase subunit N (Q3APK9; by sequence model); bchB, Light-independent protochlorophyllide reductase subunit B (Q3APL0; by sequence model); bchL, Light-independent protochlorophyllide reductase iron-sulfur ATP-binding protein (Q3APL1; by sequence model)
- Chlorobium limicola (strain DSM 245 / NBRC 103803 / 6330): bchL, Light-independent protochlorophyllide reductase iron-sulfur ATP-binding protein (B3EGV3; by sequence model); bchB, Light-independent protochlorophyllide reductase subunit B (B3EGV4; by sequence model)
- Chlorobium luteolum (strain DSM 273 / BCRC 81028 / 2530) (Pelodictyon luteolum): bchL, Light-independent protochlorophyllide reductase iron-sulfur ATP-binding protein (Q3B6C6; by sequence model); bchB, Light-independent protochlorophyllide reductase subunit B (Q3B6C7; by sequence model); bchN, Light-independent protochlorophyllide reductase subunit N (Q3B6C8; by sequence model)
- Chlorobium phaeobacteroides (strain BS1): bchL, Light-independent protochlorophyllide reductase iron-sulfur ATP-binding protein (B3ENS3; by sequence model); bchB, Light-independent protochlorophyllide reductase subunit B (B3EP24; by sequence model)
- Chlorobium phaeobacteroides (strain DSM 266 / SMG 266 / 2430): bchL, Light-independent protochlorophyllide reductase iron-sulfur ATP-binding protein (A1BIZ7; by sequence model); bchB, Light-independent protochlorophyllide reductase subunit B (A1BIZ8; by sequence model); bchN, Light-independent protochlorophyllide reductase subunit N (A1BIZ9; by sequence model)
- Chlorobium phaeovibrioides (strain DSM 265 / 1930) (Prosthecochloris vibrioformis (strain DSM 265)): bchB, Light-independent protochlorophyllide reductase subunit B (A4SCU5; by sequence model); bchL, Light-independent protochlorophyllide reductase iron-sulfur ATP-binding protein (A4SCU6; by sequence model)
- Chloroflexus aggregans (strain MD-66 / DSM 9485): bchL, Light-independent protochlorophyllide reductase iron-sulfur ATP-binding protein (B8G943; by sequence model); bchB, Light-independent protochlorophyllide reductase subunit B (B8G945; by sequence model)
- Chloroflexus aurantiacus (strain ATCC 29364 / DSM 637 / Y-400-fl): bchL, Light-independent protochlorophyllide reductase iron-sulfur ATP-binding protein (B9LKM2; by sequence model); bchB, Light-independent protochlorophyllide reductase subunit B (B9LKM4; by sequence model)
- Chloroflexus aurantiacus (strain ATCC 29366 / DSM 635 / J-10-fl): bchL, Light-independent protochlorophyllide reductase iron-sulfur ATP-binding protein (Q9F6X3; by sequence model); bchB, Light-independent protochlorophyllide reductase subunit B (Q9F6X5; by sequence model); bchN, Light-independent protochlorophyllide reductase subunit N (Q9F6X6; by sequence model)
- Chloroherpeton thalassium (strain ATCC 35110 / GB-78): bchL, Light-independent protochlorophyllide reductase iron-sulfur ATP-binding protein (B3QZE1; by sequence model); bchB, Light-independent protochlorophyllide reductase subunit B (B3QZE2; by sequence model); bchN, Light-independent protochlorophyllide reductase subunit N (B3QZE3; by sequence model)
- Chlorokybus atmophyticus (Soil alga): chlL, Light-independent protochlorophyllide reductase iron-sulfur ATP-binding protein (Q19V52; by sequence model); chlN, Light-independent protochlorophyllide reductase subunit N (Q19V53; by sequence model); chlB, Light-independent protochlorophyllide reductase subunit B (Q19V92; by sequence model)
- Cibotium schiedei (Mexican tree fern): chlB, Light-independent protochlorophyllide reductase subunit B (Q32067)
- Claytosmunda claytoniana (Interrupted fern) (Osmunda claytoniana): chlB, Light-independent protochlorophyllide reductase subunit B (P37851)
- Crocosphaera subtropica (strain ATCC 51142 / BH68) (Cyanothece sp. (strain ATCC 51142)): chlB, Light-independent protochlorophyllide reductase subunit B (B1X0L5; by sequence model)
- Cyanophora paradoxa: chlB, Light-independent protochlorophyllide reductase subunit B (P48099; by sequence model); chlN, Light-independent protochlorophyllide reductase subunit N (P48100; by sequence model); chlL, Light-independent protochlorophyllide reductase iron-sulfur ATP-binding protein (P48110; by sequence model)
- Cyanothece sp. (strain PCC 7425 / ATCC 29141): chlB, Light-independent protochlorophyllide reductase subunit B (B8HSK3; by sequence model); chlL, Light-independent protochlorophyllide reductase iron-sulfur ATP-binding protein (B8HUQ3; by sequence model)
- Cycas taitungensis (Prince sago) (Cycas taiwaniana): chlB, Light-independent protochlorophyllide reductase subunit B (A6H5E7; by sequence model); chlN, Light-independent protochlorophyllide reductase subunit N (A6H5Q1; by sequence model); chlL, Light-independent protochlorophyllide reductase iron-sulfur ATP-binding protein (A6H5Q2; by sequence model)
- Dinoroseobacter shibae (strain DSM 16493 / NCIMB 14021 / DFL 12): bchN, Light-independent protochlorophyllide reductase subunit N (A8LQ27; by sequence model); bchB, Light-independent protochlorophyllide reductase subunit B (A8LQ28; by sequence model); bchL, Light-independent protochlorophyllide reductase iron-sulfur ATP-binding protein (A8LQ30; by sequence model)
- Diphasiastrum complanatum (Issler's clubmoss) (Lycopodium complanatum): chlB, Light-independent protochlorophyllide reductase subunit B (P37848)
- Ephedra altissima (High-climbing jointfir): chlB, Light-independent protochlorophyllide reductase subunit B (P37846; by sequence model)
- Equisetum arvense (Field horsetail) (Common horsetail): chlB, Light-independent protochlorophyllide reductase subunit B (P37845)
- Equisetum scirpoides (Dwarf-scouring rush) (Hippochaete scirpoides): chlB, Light-independent protochlorophyllide reductase subunit B (Q32214)
- Ginkgo biloba (Ginkgo) (Maidenhair tree): chlB, Light-independent protochlorophyllide reductase subunit B (P36208; by sequence model)
- Gloeobacter violaceus (strain ATCC 29082 / PCC 7421): chlL, Light-independent protochlorophyllide reductase iron-sulfur ATP-binding protein (Q7NI14; by sequence model); chlN, Light-independent protochlorophyllide reductase subunit N (Q7NI15; by sequence model); chlB, Light-independent protochlorophyllide reductase subunit B (Q7NP43; by sequence model)
- Gloeothece citriformis (strain PCC 7424) (Cyanothece sp. (strain PCC 7424)): chlB, Light-independent protochlorophyllide reductase subunit B (B7KC04; by sequence model)
- Halorhodospira halophila (strain DSM 244 / SL1) (Ectothiorhodospira halophila (strain DSM 244 / SL1)): bchL, Light-independent protochlorophyllide reductase iron-sulfur ATP-binding protein (A1WXI6; by sequence model); bchB, Light-independent protochlorophyllide reductase subunit B (A1WXI8; by sequence model); bchN, Light-independent protochlorophyllide reductase subunit N (A1WXI9; by sequence model)
- Heliobacterium mobile (Heliobacillus mobilis): bchB, Light-independent protochlorophyllide reductase subunit B (Q9ZGE8; by sequence model); bchN, Light-independent protochlorophyllide reductase subunit N (Q9ZGE9; by sequence model); bchL, Light-independent protochlorophyllide reductase iron-sulfur ATP-binding protein (Q9ZGF0; by sequence model)
- Heliobacterium modesticaldum (strain ATCC 51547 / Ice1): bchL, Light-independent protochlorophyllide reductase iron-sulfur ATP-binding protein (B0TBM6; by sequence model); bchN, Light-independent protochlorophyllide reductase subunit N (B0TBM7; by sequence model); bchB, Light-independent protochlorophyllide reductase subunit B (B0TBM8)
- Huperzia lucidula (Shining clubmoss) (Lycopodium lucidulum): chlB, Light-independent protochlorophyllide reductase subunit B (Q5SCX2; by sequence model); chlN, Light-independent protochlorophyllide reductase subunit N (Q5SCY8; by sequence model); chlL, Light-independent protochlorophyllide reductase iron-sulfur ATP-binding protein (Q5SCY9; by sequence model)
- Isoetes echinospora (Spiny-spored quillwort) (Isoetes tenella): chlB, Light-independent protochlorophyllide reductase subunit B (Q32450)
- Jannaschia sp. (strain CCS1): bchN, Light-independent protochlorophyllide reductase subunit N (Q28W34; by sequence model); bchB, Light-independent protochlorophyllide reductase subunit B (Q28W35; by sequence model); bchL, Light-independent protochlorophyllide reductase iron-sulfur ATP-binding protein (Q28W37; by sequence model)
- Larix decidua (European larch): chlL, Light-independent protochlorophyllide reductase iron-sulfur ATP-binding protein (Q695L6; by sequence model)
- Leptolyngbya boryana (Plectonema boryanum): chlB, Light-independent protochlorophyllide reductase subunit B (P95463; by sequence model); chlL, Light-independent protochlorophyllide reductase iron-sulfur ATP-binding protein (Q00237; by sequence model); chlN, Light-independent protochlorophyllide reductase subunit N (Q04607; by sequence model)
- Marchantia polymorpha (Common liverwort) (Marchantia aquatica): chlL, Light-independent protochlorophyllide reductase iron-sulfur ATP-binding protein (P06267; by sequence model); chlN, Light-independent protochlorophyllide reductase subunit N (P26156; by sequence model); chlB, Light-independent protochlorophyllide reductase subunit B (P26238; by sequence model)
- Mesostigma viride (Green alga): chlN, Light-independent protochlorophyllide reductase subunit N (Q9MUM1; by sequence model); chlL, Light-independent protochlorophyllide reductase iron-sulfur ATP-binding protein (Q9MUM2; by sequence model); chlB, Light-independent protochlorophyllide reductase subunit B (Q9MUR9; by sequence model)
- Metasequoia glyptostroboides (Dawn redwood) (Sequoia glyptostroboides): chlB, Light-independent protochlorophyllide reductase subunit B (P37849)
- Methylobacterium radiotolerans (strain ATCC 27329 / DSM 1819 / JCM 2831 / NBRC 15690 / NCIMB 10815 / 0-1): bchL, Light-independent protochlorophyllide reductase iron-sulfur ATP-binding protein (B1LSF9; by sequence model); bchB, Light-independent protochlorophyllide reductase subunit B (B1LSG1; by sequence model)
- Methylobacterium sp. (strain 4-46): bchB, Light-independent protochlorophyllide reductase subunit B (B0UDK6; by sequence model); bchL, Light-independent protochlorophyllide reductase iron-sulfur ATP-binding protein (B0UDK8; by sequence model)
- Methylocella silvestris (strain DSM 15510 / CIP 108128 / LMG 27833 / NCIMB 13906 / BL2): bchL, Light-independent protochlorophyllide reductase iron-sulfur ATP-binding protein (B8EPX5; by sequence model); bchB, Light-independent protochlorophyllide reductase subunit B (B8EPX7; by sequence model)
- Methylorubrum extorquens (strain CM4 / NCIMB 13688) (Methylobacterium extorquens): bchL, Light-independent protochlorophyllide reductase iron-sulfur ATP-binding protein (B7KVV7; by sequence model)
- Methylorubrum extorquens (strain PA1) (Methylobacterium extorquens): bchL, Light-independent protochlorophyllide reductase iron-sulfur ATP-binding protein (A9W9E2; by sequence model)
- Methylorubrum populi (strain ATCC BAA-705 / NCIMB 13946 / BJ001) (Methylobacterium populi): bchL, Light-independent protochlorophyllide reductase iron-sulfur ATP-binding protein (B1ZBP2; by sequence model)
- Microcystis aeruginosa (strain NIES-843 / IAM M-2473): chlB, Light-independent protochlorophyllide reductase subunit B (B0JGE2; by sequence model); chlL, Light-independent protochlorophyllide reductase iron-sulfur ATP-binding protein (B0JVB1; by sequence model)
- Nephrolepis exaltata (Boston sword fern) (Polypodium exaltatum): chlB, Light-independent protochlorophyllide reductase subunit B (P37850)
- Nephroselmis olivacea (Green alga): chlL-A, Light-independent protochlorophyllide reductase iron-sulfur ATP-binding protein (Q9T399; by sequence model); chlB, Light-independent protochlorophyllide reductase subunit B (Q9T467; by sequence model); chlN-1, Light-independent protochlorophyllide reductase subunit N (Q9T4F6; by sequence model)
- Nostoc punctiforme (strain ATCC 29133 / PCC 73102): chlL, Light-independent protochlorophyllide reductase iron-sulfur ATP-binding protein (B2IUL7; by sequence model); chlB, Light-independent protochlorophyllide reductase subunit B (B2J0C5; by sequence model)
- Nostoc sp. (strain PCC 7120 / SAG 25.82 / UTEX 2576): chlL, Light-independent protochlorophyllide reductase iron-sulfur ATP-binding protein (Q8YM62; by sequence model); chlN, Light-independent protochlorophyllide reductase subunit N (Q8YM64; by sequence model); chlB, Light-independent protochlorophyllide reductase subunit B (Q8YRK5; by sequence model)
- Oltmannsiellopsis viridis (Marine flagellate) (Oltmannsiella viridis): chlN, Light-independent protochlorophyllide reductase subunit N (Q20EX8; by sequence model); chlL, Light-independent protochlorophyllide reductase iron-sulfur ATP-binding protein (Q20EX9; by sequence model); chlB, Light-independent protochlorophyllide reductase subunit B (Q20EY2; by sequence model)
